MNXR132020: reaction in the MetaNetX namespace

Reaction: pool = Apaf-1-Caspase-9-XIAP complex
Not balanced or not checked.
Compounds:
- pool (MNXM162314; sabiorkM:26534)
- Apaf-1-Caspase-9-XIAP complex (MNXM163751; sabiorkM:28793)

The same reaction in each source database:
- SABIO-RK 13405: Apaf-1-Caspase-9-XIAP complex = pool
